Complex: BRAF-MAP2K1 complex
Species: Homo sapiens
Database: CORUM
Description: The cytosolic BRAF-MAP2K1 complex is quiestent. Complex activation following epidermal growth factor stimulation results in disruption of the BRAF-MAP2K1 complex and enhanced levels of phosphorylated MEK1 (MAP2K1) and ERK1/2 followed by reemergence of the BRAF-MAP2K1 complex at the longer time points when pMEK1 levels return to their basal levels. This suggests that dissociation and formation of the BRAF-MAP2K1 complex is a regulatory component in MAPK signaling. Forced dimerization of BRAF markedly promoted the interaction with MEK (MAP2K1) (PMID: 33568355).
Synonyms: BRAF-MEK1 complex
Functions: regulation of MAPK cascade; protein serine/threonine kinase binding
Drugs: Vemurafenib decreases binding of BRAF to MEK1 (MAP2K1) in the presence of ATP or ACP in in-vitro biochemical assays and destabilizes the pre-existing BRAF-MAP2K1 complex in HCT116 cells, resulting in enhanced MAPK signaling (PMID: 25155755). The N660-N661-R662 motif in human BRAF is predicted to effectively reduce the size of the trametinib-binding pocket, thereby preventing the binding of BRAF to MEK in the presence of drug. Thus, in wild-type BRAF a complex destabilization is found in the presence of trametinib. The space-creating mutations R662A (B2) and N661A/R662A (B3) in the pre-helix alpha G loop of BRAF enable binding of trametinib to stable RAF-MEK complexes (PMID: 32927473).
Cell line: HEK293 cells; HCT116 cells
Purification: anti bait coimmunoprecipitation; x-ray crystallography
Reference: PMID 25155755

Subunits (2):
- BRAF (B-Raf proto-oncogene, serine/threonine kinase): Serine/threonine-protein kinase B-raf
- MAP2K1 (mitogen-activated protein kinase kinase 1): Dual specificity mitogen-activated protein kinase kinase 1
